Regulated entity: PUM2
Type: protein
Organism: Homo sapiens
Identifier: Q8TB72
Protein name: Pumilio homolog 2

Curated causal relations that act on it:
- CCR4-NOT complex (complex: CNOT1, CNOT3, CNOT4, CNOT9, CNOT6L, TNKS1BP1, CNOT10, CNOT2, CNOT8, CNOT7, CNOT11, CNOT6) represses the expression of PUM2 by post transcriptional regulation.
  Evidence (PMID 31320642; Homo sapiens): In addition to its role in bulk mRNA decay, CCR4-NOT can also catalyze the deadenylation or promote translational repression of specific mRNA targets to which it is recruited by RNA binding proteins, such as Nanos, Roquin and Puf/Pumilio proteins